IGKV1OR15-118 (Homo sapiens): relations recorded in Comparative Toxicogenomics Database

IGKV1OR15-118 is affected by 17beta-estradiol [PMID 14699072]; methcathinone [PMID 22303338].